The DUF2755 or YaiY (DUF2755) Family (TC 9.B.381)

Transporter Classification Database family. Class 9: Incompletely Characterized Transport Systems; subclass 9.B: Putative transport proteins.

The DUF2755 or YaiY (DUF2755) Family

This family consists of proteins with about 100 aas and 2 TMSs, or about 50 aas and 1 TMS. Their functions are not known. It is not established that the 2 TMS proteins were derived by duplication of a gene encoding a 1 TMS protein.